# Thifluzamide
KEGG compound C18505

## Properties
  Formula: C13H6Br2F6N2O2S
  Exact mass: 525.8421
  Mol weight: 528.0624

## Classification
  Pesticides > Pesticides > Fungicides > Thiazole fungicides

## Cross-references
  CAS: 130000-40-7
  PubChem: 124489179
  ChEBI: 81794
